Disease: hyperalgesia
Species: Rattus norvegicus
Database: PhosphoSitePlus disease-associated sites

Proteins with increased modification (1):
- Trpv1 (transient receptor potential cation channel, subfamily V, member 1): T406-p increased; PMID 26376215
